L-homocysteine biosynthesis in Mycobacterium leprae (strain Br4923)

Class: Amino-acid biosynthesis

Sub-pathway: L-homocysteine from S-adenosyl-L-homocysteine
Step 1 of 1: Adenosylhomocysteinase, gene ahcY (MLBr00771), UniProt B8ZQE9, EC 3.13.2.1
  S-adenosyl-L-homocysteine + H2O = L-homocysteine + adenosine [RHEA:21708]
  Cofactors: NAD(+)
  Location: Cytoplasm
  Function: May play a key role in the regulation of the intracellular concentration of adenosylhomocysteine.
  Evidence for the pathway: by sequence model
